Equation: sn-glycerol 3-phosphate + an acyl-CoA = a 1-acyl-sn-glycero-3-phosphate + CoA
Left side:
- sn-glycerol 3-phosphate [sn-glycerol 3-phosphate(2−)]: CHEBI:57597; formula C3H7O6P, charge -2; SMILES O=P([O-])([O-])OC[C@H](O)CO
- an acyl-CoA [acyl-CoA(4−)]: CHEBI:58342; formula C22H31N7O17P3SR, charge -4; SMILES [1*]C(=O)SCCNC(=O)CCNC(=O)[C@H](O)C(C)(C)COP(=O)([O-])OP(=O)([O-])OC[C@H]1O[C@@H](n2cnc3c(N)ncnc32)[C@H](O)[C@@H]1OP(=O)([O-])[O-]
Right side:
- a 1-acyl-sn-glycero-3-phosphate [1-acyl-sn-glycerol 3-phosphate(2−)]: CHEBI:57970; formula C4H6O7PR, charge -2; SMILES *C(=O)OC[C@@H](O)COP(=O)([O-])[O-]
- CoA [coenzyme A(4−)]: CHEBI:57287; formula C21H32N7O16P3S, charge -4; SMILES CC(C)(COP(=O)([O-])OP(=O)([O-])OC[C@H]1O[C@@H](n2cnc3c(N)ncnc32)[C@H](O)[C@@H]1OP(=O)([O-])[O-])[C@@H](O)C(=O)NCCC(=O)NCCS
Reaction SMILES (left to right): O=P([O-])([O-])OC[C@H](O)CO.[1*]C(=O)SCCNC(=O)CCNC(=O)[C@H](O)C(C)(C)COP(=O)([O-])OP(=O)([O-])OC[C@H]1O[C@@H](N2C=NC3=C2N=CN=C3N)[C@H](O)[C@@H]1OP(=O)([O-])[O-]>>*C(=O)OC[C@@H](O)COP(=O)([O-])[O-].CC(C)(COP(=O)([O-])OP(=O)([O-])OC[C@H]1O[C@@H](N2C=NC3=C2N=CN=C3N)[C@H](O)[C@@H]1OP(=O)([O-])[O-])[C@@H](O)C(=O)NCCC(=O)NCCS
Status: approved, chemically balanced.
General form of 7 reaction(s):
- sn-glycerol 3-phosphate + hexadecanoyl-CoA = 1-hexadecanoyl-sn-glycero-3-phosphate + CoA (RHEA:35723)
- dodecanoyl-CoA + sn-glycerol 3-phosphate = 1-dodecanoyl-sn-glycerol 3-phosphate + CoA (RHEA:35727)
- tetradecanoyl-CoA + sn-glycerol 3-phosphate = 1-tetradecanoyl-sn-glycerol 3-phosphate + CoA (RHEA:35731)
- sn-glycerol 3-phosphate + octadecanoyl-CoA = 1-octadecanoyl-sn-glycero-3-phosphate + CoA (RHEA:37195)
- sn-glycerol 3-phosphate + (9Z)-octadecenoyl-CoA = 1-(9Z-octadecenoyl)-sn-glycero-3-phosphate + CoA (RHEA:37199)
- (9Z,12Z)-octadecadienoyl-CoA + sn-glycerol 3-phosphate = 1-(9Z,12Z)-octadecadienoyl-sn-glycero-3-phosphate + CoA (RHEA:37203)
- (5Z,8Z,11Z,14Z)-eicosatetraenoyl-CoA + sn-glycerol 3-phosphate = 1-(5Z,8Z,11Z,14Z-eicosatetraenoyl)-sn-glycero-3-phosphate + CoA (RHEA:37463)

Enzymes curated in Swiss-Prot (221 proteins, 161 organisms):
- Arabidopsis thaliana (Mouse-ear cress): ATS1 (Q43307; physiological direction left-to-right; curator inference; PMID:7678766); GPAT8 (Q5XF03); GPAT9 (Q8GWG0; experimental; PMID:26586834, PMID:27325892); GPAT5 (Q9CAY3; experimental; PMID:12897259); GPAT2 (Q9FZ22); GPAT7 (Q9LHS7; experimental; PMID:12897259); GPAT1 (Q9SHJ5; experimental; PMID:12897259); GPAT3 (Q9SYJ2)
- Cucurbita moschata (Winter crookneck squash) (Cucurbita pepo var. moschata): ATS1 (P10349; physiological direction left-to-right; experimental; PMID:14684887, PMID:9016814); ATS1 (Q9FEQ0; physiological direction left-to-right; curator inference)
- Escherichia coli (strain K12): plsB (P0A7A7; experimental; PMID:10231527); plsY (P60782; experimental; PMID:16949372)
- Homo sapiens (Human): GPAT3 (Q53EU6; physiological direction left-to-right; experimental; PMID:17170135); GPAT2 (Q6NUI2; physiological direction left-to-right; by similarity); GPAT4 (Q86UL3; physiological direction left-to-right; experimental; PMID:18238778); GPAM (Q9HCL2; physiological direction left-to-right; experimental; PMID:18238778, PMID:36522428)
- Mus musculus (Mouse): Gpat2 (Q14DK4; physiological direction left-to-right; experimental; PMID:22905194, PMID:17013544, PMID:17689486); Gpam (Q61586; physiological direction left-to-right; by similarity); Gpat3 (Q8C0N2; physiological direction left-to-right; experimental; PMID:17170135); Gpat4 (Q8K2C8; physiological direction left-to-right; experimental; PMID:18238778)
- Rattus norvegicus (Rat): Gpat2 (D3ZI76; physiological direction left-to-right; by similarity); Gpam (P97564; experimental; PMID:10446428); Gpat3 (Q4V8J4; physiological direction left-to-right; by similarity)
- Saccharomyces cerevisiae (strain ATCC 204508 / S288c) (Baker's yeast): SCT1 (P32784; experimental; PMID:11544256); GPT2 (P36148; experimental; PMID:11544256)
- Actinobacillus pleuropneumoniae serotype 3 (strain JL03): plsB (B0BQ47; by sequence model)
- Actinobacillus pleuropneumoniae serotype 5b (strain L20): plsB (A3N1B3; by sequence model)
- Actinobacillus pleuropneumoniae serotype 7 (strain AP76): plsB (B3GXZ3; by sequence model)
- Actinobacillus succinogenes (strain ATCC 55618 / DSM 22257 / CCUG 43843 / 130Z): plsB (A6VQ68; by sequence model)
- Aeromonas hydrophila subsp. hydrophila (strain ATCC 7966 / DSM 30187 / BCRC 13018 / CCUG 14551 / JCM 1027 / KCTC 2358 / NCIMB 9240 / NCTC 8049): plsB (A0KEQ0; by sequence model)
- Aliivibrio fischeri (strain ATCC 700601 / ES114) (Vibrio fischeri): plsB (Q5E208; by sequence model)
- Aliivibrio fischeri (strain MJ11) (Vibrio fischeri): plsB (B5FCB3; by sequence model)
- Aliivibrio salmonicida (strain LFI1238) (Vibrio salmonicida (strain LFI1238)): plsB (B6ENU1; by sequence model)
- Alteromonas mediterranea (strain DSM 17117 / CIP 110805 / LMG 28347 / Deep ecotype): plsB (B4S1W8; by sequence model)
- Baumannia cicadellinicola subsp. Homalodisca coagulata: plsB (Q1LU65; by sequence model)
- Bos taurus (Bovine): GPAT4 (A3FPG8; physiological direction left-to-right; by similarity); GPAM (Q5GJ77; physiological direction left-to-right; by similarity)
- Caenorhabditis elegans: acl-6 (Q22949)
- Carthamus tinctorius (Safflower): (Q42713)
- Colwellia psychrerythraea (strain 34H / ATCC BAA-681) (Vibrio psychroerythus): plsB (Q48AL2; by sequence model)
- Cucumis sativus (Cucumber): (Q39639)
- Danio rerio (Zebrafish) (Brachydanio rerio): agpat9l (A3KGT9); gpat3 (Q6DG38; physiological direction left-to-right; by similarity)
- Ectopseudomonas mendocina (strain ymp) (Pseudomonas mendocina): plsB (A4XWX9; by sequence model)
- Edwardsiella ictaluri (strain 93-146): plsB (C5B706; by sequence model)
- Enterobacter sp. (strain 638): plsB (A4W5F4; by sequence model)
- Escherichia coli (strain 55989 / EAEC): plsB (B7LAY9; by sequence model); plsY (B7LGZ5; by sequence model)
- Escherichia coli (strain ATCC 8739 / DSM 1576 / NBRC 3972 / NCIMB 8545 / WDCM 00012 / Crooks): plsY (B1IRQ7; by sequence model); plsB (B1IUL1; by sequence model)
- Escherichia coli (strain K12 / DH10B): plsB (B1XC40; by sequence model); plsY (B1XG64; by sequence model)
- Escherichia coli (strain K12 / MC4100 / BW2952): plsY (C4ZQX6; by sequence model); plsB (C5A134; by sequence model)
- Escherichia coli (strain SE11): plsY (B6I430; by sequence model); plsB (B6I5Q6; by sequence model)
- Escherichia coli (strain SMS-3-5 / SECEC): plsY (B1LF51; by sequence model); plsB (B1LPK6; by sequence model)
- Escherichia coli (strain UTI89 / UPEC): plsB (Q1R3P5; by sequence model); plsY (Q1R6S2; by sequence model)
- Escherichia coli O127:H6 (strain E2348/69 / EPEC): plsY (B7UIW7; by sequence model); plsB (B7UPK2; by sequence model)
- Escherichia coli O139:H28 (strain E24377A / ETEC): plsY (A7ZRU0; by sequence model); plsB (A7ZUR3; by sequence model)
- Escherichia coli O157:H7: plsB (P58130); plsY (P60784; by sequence model)
- Escherichia coli O157:H7 (strain EC4115 / EHEC): plsY (B5YR99; by sequence model); plsB (B5Z182; by sequence model)
- Escherichia coli O17:K52:H18 (strain UMN026 / ExPEC): plsY (B7ND48; by sequence model); plsB (B7NFY5; by sequence model)
- Escherichia coli O1:K1 / APEC: plsY (A1AFY1; by sequence model); plsB (A1AIL8; by sequence model)
- Escherichia coli O45:K1 (strain S88 / ExPEC): plsY (B7MAZ5; by sequence model); plsB (B7MJ31; by sequence model)
- Escherichia coli O6:H1 (strain CFT073 / ATCC 700928 / UPEC): plsB (P0A7A8); plsY (P60783; by sequence model)
- Escherichia coli O6:K15:H31 (strain 536 / UPEC): plsY (Q0TD47; by sequence model)
- Escherichia coli O7:K1 (strain IAI39 / ExPEC): plsY (B7NJS2; by sequence model); plsB (B7NS05; by sequence model)
- Escherichia coli O8 (strain IAI1): plsY (B7LZK9; by sequence model); plsB (B7M7V4; by sequence model)
- Escherichia coli O81 (strain ED1a): plsY (B7N0K9; by sequence model); plsB (B7N2P8; by sequence model)
- Escherichia coli O9:H4 (strain HS): plsY (A8A4L4; by sequence model); plsB (A8A7E1; by sequence model)
- Escherichia fergusonii (strain ATCC 35469 / DSM 13698 / CCUG 18766 / IAM 14443 / JCM 21226 / LMG 7866 / NBRC 102419 / NCTC 12128 / CDC 0568-73): plsB (B7LL13; by sequence model); plsY (B7LQD7; by sequence model)
- Gallus gallus (Chicken): GPAT3 (Q5ZLL8; physiological direction left-to-right; by similarity)
- Glaesserella parasuis serovar 5 (strain SH0165) (Haemophilus parasuis): plsB (B8F321; by sequence model)
- Haemophilus ducreyi (strain 35000HP / ATCC 700724): plsB (Q7VNI5; by sequence model)
- Haemophilus influenzae (strain 86-028NP): plsB (Q4QMF0; by sequence model)
- Haemophilus influenzae (strain ATCC 51907 / DSM 11121 / KW20 / Rd): plsB (P44857)
- Haemophilus influenzae (strain PittEE): plsB (A5UDX7; by sequence model)
- Haemophilus influenzae (strain PittGG): plsB (A5UHQ2; by sequence model)
- Hamiltonella defensa subsp. Acyrthosiphon pisum (strain 5AT): plsB (C4K8M7; by sequence model)
- Histophilus somni (strain 129Pt) (Haemophilus somnus): plsB (Q0I2G8; by sequence model)
- Klebsiella pneumoniae subsp. pneumoniae (strain ATCC 700721 / MGH 78578): plsB (A6TGV0; by sequence model)
- Klebsiella variicola (strain 342) (Klebsiella pneumoniae): plsB (B5XXZ1; by sequence model)
- Medicago truncatula (Barrel medic) (Medicago tribuloides): RAM2 (K7PEY4; curator inference)
- Mycobacterium bovis (strain ATCC BAA-935 / AF2122/97): plsB (Q7TYH5; by sequence model)
- Mycobacterium bovis (strain BCG / Pasteur 1173P2): plsB (A1KLH6; by sequence model)
- Mycobacterium bovis (strain BCG / Tokyo 172 / ATCC 35737 / TMC 1019): plsB (C1AEU7; by sequence model)
- Mycobacterium leprae (strain Br4923): plsB (B8ZRA3; by sequence model)
- Mycobacterium leprae (strain TN): plsB (Q9X7B0)
- Mycobacterium marinum (strain ATCC BAA-535 / M): plsB (B2HNJ0; by sequence model)
- Mycobacterium tuberculosis (strain ATCC 25177 / H37Ra): plsB (A5U5H8; by sequence model)
- Mycobacterium tuberculosis (strain ATCC 25618 / H37Rv): plsB (P9WI61)
- Mycobacterium tuberculosis (strain CDC 1551 / Oshkosh): plsB (P9WI60)
- Pasteurella multocida (strain Pm70): plsB (Q9CLN7)
- Pectobacterium atrosepticum (strain SCRI 1043 / ATCC BAA-672) (Erwinia carotovora subsp. atroseptica): plsB (Q6D9I7; by sequence model)
- Pectobacterium carotovorum subsp. carotovorum (strain PC1): plsB (C6DKD0; by sequence model)
- Petunia hybrida (Petunia): RAM2 (A0A0M4FCN7; curator inference)
- Phaseolus vulgaris (Kidney bean) (French bean): PLSB (Q43822)
- Photorhabdus laumondii subsp. laumondii (strain DSM 15139 / CIP 105565 / TT01) (Photorhabdus luminescens subsp. laumondii): plsB (Q7MZB7; by sequence model)
- Pisum sativum (Garden pea) (Lathyrus oleraceus): GPAT (P30706)
- Pongo abelii (Sumatran orangutan) (Pongo pygmaeus abelii): GPAT4 (Q5R6J7; physiological direction left-to-right; by similarity)
- Proteus mirabilis (strain HI4320): plsB (B4EYR5; by sequence model)
- Pseudoalteromonas atlantica (strain T6c / ATCC BAA-1087): plsB (Q15MZ1; by sequence model)
- Pseudoalteromonas translucida (strain TAC 125): plsB (Q3IF27; by sequence model)
- Pseudomonas aeruginosa (strain ATCC 15692 / DSM 22644 / CIP 104116 / JCM 14847 / LMG 12228 / 1C / PRS 101 / PAO1): plsB (Q9HXW7)
- Pseudomonas aeruginosa (strain LESB58): plsB (B7V2U0; by sequence model)
- Pseudomonas aeruginosa (strain UCBPP-PA14): plsB (Q02RE5; by sequence model)
- Pseudomonas entomophila (strain DSM 28517 / CCUG 61470 / CECT 7985 / L48): plsB (Q1I610; by sequence model)
- Pseudomonas fluorescens (strain ATCC BAA-477 / NRRL B-23932 / Pf-5): plsB (Q4KHJ1; by sequence model)
- Pseudomonas fluorescens (strain Pf0-1): plsB (Q3KHC9; by sequence model)
- Pseudomonas fluorescens (strain SBW25): plsB (C3K4R1; by sequence model)
- Pseudomonas paraeruginosa (strain DSM 24068 / PA7) (Pseudomonas aeruginosa (strain PA7)): plsB (A6V1B5; by sequence model)
- Pseudomonas putida (strain ATCC 47054 / DSM 6125 / CFBP 8728 / NCIMB 11950 / KT2440): plsB (Q88MQ0; by sequence model)
- Pseudomonas putida (strain ATCC 700007 / DSM 6899 / JCM 31910 / BCRC 17059 / LMG 24140 / F1): plsB (A5W867; by sequence model)
- Pseudomonas putida (strain GB-1): plsB (B0KS79; by sequence model)
- Pseudomonas putida (strain W619): plsB (B1JBS6; by sequence model)
- Pseudomonas savastanoi pv. phaseolicola (strain 1448A / Race 6) (Pseudomonas syringae pv. phaseolicola (strain 1448A / Race 6)): plsB (Q48F46; by sequence model)
- Pseudomonas syringae pv. syringae (strain B728a): plsB (Q4ZWU3; by sequence model)
- Pseudomonas syringae pv. tomato (strain ATCC BAA-871 / DC3000): plsB (Q886Q7; by sequence model)
- Salmonella agona (strain SL483): plsB (B5F1Q4; by sequence model); plsY (B5F6A3; by sequence model)
- Salmonella arizonae (strain ATCC BAA-731 / CDC346-86 / RSK2980): plsB (A9MGP8; by sequence model); plsY (A9MPV6; by sequence model)
- Salmonella choleraesuis (strain SC-B67): plsB (Q57GZ2; by sequence model); plsY (Q57JQ2; by sequence model)
- Salmonella dublin (strain CT_02021853): plsY (B5FHU2; by sequence model); plsB (B5FQQ9; by sequence model)
- Salmonella enteritidis PT4 (strain P125109): plsY (B5QZ43; by sequence model); plsB (B5QZ60; by sequence model)
- Salmonella gallinarum (strain 287/91 / NCTC 13346): plsB (B5R7T4; by sequence model); plsY (B5REG5; by sequence model)
- Salmonella heidelberg (strain SL476): plsB (B4TDL8; by sequence model); plsY (B4TI58; by sequence model)
- Salmonella newport (strain SL254): plsB (B4T1T0; by sequence model); plsY (B4T677; by sequence model)
- Salmonella paratyphi A (strain AKU_12601): plsY (B5BG18; by sequence model); plsB (B5BJV8; by sequence model)
- Salmonella paratyphi A (strain ATCC 9150 / SARB42): plsY (Q5PC79; by sequence model); plsB (Q5PL16; by sequence model)
- Salmonella paratyphi B (strain ATCC BAA-1250 / SPB7): plsB (A9N1L4; by sequence model); plsY (A9N5Y5; by sequence model)
- Salmonella paratyphi C (strain RKS4594): plsB (C0Q4E0; by sequence model)
- Salmonella schwarzengrund (strain CVM19633): plsB (B4TQQ3; by sequence model); plsY (B4TVU1; by sequence model)
- Salmonella typhi: plsY (P67162; by sequence model); plsB (Q8Z1T6; by sequence model)
- Salmonella typhimurium (strain LT2 / SGSC1412 / ATCC 700720): plsY (P67161; by sequence model); plsB (Q8ZKH9; by sequence model)
- Serratia proteamaculans (strain 568): plsB (A8GKB6; by sequence model)
- Shewanella amazonensis (strain ATCC BAA-1098 / SB2B): plsB (A1SBC6; by sequence model)
- Shewanella baltica (strain OS155 / ATCC BAA-1091): plsB (A3CYX8; by sequence model)
- Shewanella baltica (strain OS185): plsB (A6WU04; by sequence model)
- Shewanella baltica (strain OS195): plsB (A9KUW7; by sequence model)
- Shewanella baltica (strain OS223): plsB (B8ECL8; by sequence model)
- Shewanella denitrificans (strain OS217 / ATCC BAA-1090 / DSM 15013): plsB (Q12ID7; by sequence model)
- Shewanella frigidimarina (strain NCIMB 400): plsB (Q089E1; by sequence model)
- Shewanella halifaxensis (strain HAW-EB4): plsB (B0TNU4; by sequence model)
- Shewanella loihica (strain ATCC BAA-1088 / PV-4): plsB (A3QIU8; by sequence model)
- Shewanella oneidensis (strain ATCC 700550 / JCM 31522 / CIP 106686 / LMG 19005 / NCIMB 14063 / MR-1): plsB (Q8E8Q9; by sequence model)
- Shewanella pealeana (strain ATCC 700345 / ANG-SQ1): plsB (A8H9R9; by sequence model)
- Shewanella piezotolerans (strain WP3 / JCM 13877): plsB (B8CUW9; by sequence model)
- Shewanella putrefaciens (strain CN-32 / ATCC BAA-453): plsB (A4YC03; by sequence model)
- Shewanella sediminis (strain HAW-EB3): plsB (A8FPP1; by sequence model)
- Shewanella sp. (strain ANA-3): plsB (A0L2D7; by sequence model)
- Shewanella sp. (strain MR-4): plsB (Q0HDL6; by sequence model)
- Shewanella sp. (strain MR-7): plsB (Q0HPW7; by sequence model)
- Shewanella sp. (strain W3-18-1): plsB (A1RE94; by sequence model)
- Shewanella woodyi (strain ATCC 51908 / MS32): plsB (B1KM69; by sequence model)
- Shigella boydii serotype 18 (strain CDC 3083-94 / BS512): plsB (B2TX75; by sequence model); plsY (B2U1G3; by sequence model)
- Shigella boydii serotype 4 (strain Sb227): plsB (Q31TU9; by sequence model); plsY (Q31WX6; by sequence model)
- Shigella dysenteriae serotype 1 (strain Sd197): plsB (Q327U8; by sequence model); plsY (Q32BQ6; by sequence model)
- Shigella flexneri: plsY (P59252; by sequence model); plsB (Q7UBC6; by sequence model)
- Shigella flexneri serotype 5b (strain 8401): plsB (Q0SXQ8; by sequence model); plsY (Q0T0K4; by sequence model)
- Shigella sonnei (strain Ss046): plsB (Q3YUU3; by sequence model); plsY (Q3YXI3; by sequence model)
- Sodalis glossinidius (strain morsitans): plsB (Q2NR08; by sequence model)
- Spinacia oleracea (Spinach): GAT (Q43869)
- Sus scrofa (Pig): GPAM (F1S5L4; physiological direction left-to-right; by similarity)
- Vibrio atlanticus (strain LGP32) (Vibrio splendidus (strain Mel32)): plsB (B7VM97; by sequence model)
- Vibrio cholerae serotype O1 (strain ATCC 39315 / El Tor Inaba N16961): plsB (Q9KVP8)
- Vibrio cholerae serotype O1 (strain ATCC 39541 / Classical Ogawa 395 / O395): plsB (A5F4F5; by sequence model)
- Vibrio cholerae serotype O1 (strain M66-2): plsB (C3LPT5; by sequence model)
- Vibrio parahaemolyticus serotype O3:K6 (strain RIMD 2210633): plsB (Q87KN0; by sequence model)
- Vibrio vulnificus (strain CMCP6): plsB (Q8DD48; by sequence model)
- Vibrio vulnificus (strain YJ016): plsB (Q7MQ86; by sequence model)
- Xanthomonas campestris pv. campestris (strain ATCC 33913 / DSM 3586 / NCPPB 528 / LMG 568 / P 25): plsB (Q8P3E3)
- Xanthomonas citri pv. citri (strain 306): plsB (Q8PES0; by sequence model)
- Xenopus laevis (African clawed frog): gpat3 (Q68F37; physiological direction left-to-right; by similarity)
- Xylella fastidiosa (strain 9a5c): plsB (Q9PEJ7)
- Xylella fastidiosa (strain M12): plsB (B0U229; by sequence model)
- Xylella fastidiosa (strain M23): plsB (B2I7N1; by sequence model)
- Xylella fastidiosa (strain Temecula1 / ATCC 700964): plsB (Q87EJ1; by sequence model)
- Yersinia enterocolitica serotype O:8 / biotype 1B (strain NCTC 13174 / 8081): plsB (A1JRU2; by sequence model)
- Yersinia pestis: plsB (Q8ZJ18; by sequence model)
- Yersinia pestis (strain Pestoides F): plsB (A4TRU7; by sequence model)
- Yersinia pestis bv. Antiqua (strain Antiqua): plsB (Q1C0T9; by sequence model)
- Yersinia pestis bv. Antiqua (strain Nepal516): plsB (Q1CE96; by sequence model)
- Yersinia pseudotuberculosis serotype I (strain IP32953): plsB (Q66FG9; by sequence model)
- Yersinia pseudotuberculosis serotype IB (strain PB1/+): plsB (B2K1U5; by sequence model)
- Yersinia pseudotuberculosis serotype O:1b (strain IP 31758): plsB (A7FN98; by sequence model)
- Yersinia pseudotuberculosis serotype O:3 (strain YPIII): plsB (B1JNE5; by sequence model)

Literature: PMID:22905194, PMID:11544256

Enzyme classification: EC 2.3.1.15, glycerol-3-phosphate 1-O-acyltransferase
Gene Ontology function: GO:0004366 glycerol-3-phosphate O-acyltransferase activity
Cross-references: Reactome R-HSA-1482695.3; Reactome R-HSA-549112.3; EcoCyc RXN-1381; MetaCyc RXN-1381; KEGG R00851
Rhea entry RHEA:15325.
